MNXR174765: monosaccharide-transporting ATPase

Reaction: H(+) [side 1] + ADP [side 1] + D-galactal [side 1] + phosphate [side 1] = ATP [side 1] + D-galactal [side 2] + H2O [side 1]
Mass and charge balanced. Transport between compartments.
Compounds:
- H(+) (MNXM1; mnx:PROTON), H, charge 1, SMILES [H+]
- ADP (MNXM40333; chebi:456216), C10H12N5O10P2, charge -3, SMILES NC1=NC=NC2=C1N=CN2[C@@H]1O[C@H](COP(=O)([O-])OP(=O)([O-])[O-])[C@@H](O)[C@H]1O
- D-galactal (MNXM48444; chebi:63139), C6H10O4, charge 0, SMILES OC[C@H]1OC=C[C@@H](O)[C@H]1O
- phosphate (MNXM9; chebi:43474), HO4P, charge -2, SMILES [H]OP(=O)([O-])[O-]
- ATP (MNXM3; chebi:30616), C10H12N5O13P3, charge -4, SMILES NC1=NC=NC2=C1N=CN2[C@@H]1O[C@H](COP(=O)([O-])OP(=O)([O-])OP(=O)([O-])[O-])[C@@H](O)[C@H]1O
- H2O (WATER; mnx:WATER), H2O, charge 0, SMILES [H]O[H]
EC numbers: 3.6.3.17 (Transferred entry: 7.5.2.8)

The same reaction in each source database:
- ModelSEED rxn18443 (monosaccharide-transporting ATPase; 3.6.3.17-RXN.ce.metaexp.CPD0-1300_CPD0-1300; ATP phosphohydrolase (monosaccharide-importing)): H2O [inside] + ATP [inside] + 1,5-anhydro-2-deoxy-D-lyxo-hex-1-enitol [outside] = ADP [inside] + Phosphate [inside] + H+ [inside] + 1,5-anhydro-2-deoxy-D-lyxo-hex-1-enitol [inside]
